SynGO synapse annotation of F6M3L0
GO-CAM causal activity model. Organism: Lampetra fluviatilis.
Rationale: To examine the localization of the lamprey homologue of EHD1/3 they injected an Alexa 488-labeled lamprey-EHD antibody and an Alexa 546-labeled synaptotagmin antibody. The labeling of the two antibodies colocalized (Fig. 2H), thus showing that lamprey EHD is enriched at synaptic release sites.. Experimental description: From the abstract, "We have investigated the role of an EHD1/3 ortholog (l-EHD) in the lamprey giant reticulospinal synapse"

Annotated activities:
1. activity of F6M3L0 [confocal microscopy, immunodetection assay: PMID 21957258]
   occurs in: presynapse [PMID 21957258]

Gene products: F6M3L0